RPL39 (Homo sapiens): relations recorded in Comparative Toxicogenomics Database
This database curates links between chemicals and genes. Its gene-to-gene pairs are inferred by rule, often only because both genes are linked to the same chemical, so the cited papers may not show a direct effect.

RPL39 has its state changed by AQP7 [PMID 11972053, 32406909]; AQP9 [PMID 11972053, 19341753, 32406909]; AS3MT [PMID 28537708, 32406909]; CTSL [PMID 23968587, 32406909]; GSTO1 [PMID 16930657, 32406909]; PNP [PMID 12928150, 19248796, 32406909]; SLCO1B1 [PMID 16479312, 32406909].
RPL39 is affected by CD437 [PMID 12958071]; Selenium [PMID 19244175]; acrylamide [PMID 32763439]; arsenite(3-) [PMID 32406909]; benzo[a]pyrene [PMID 27901495]; bisphenol A [PMID 25181051, 29275510, 30903817, 31601247, 35041872]; bisphenol F [PMID 31601247]; chloropicrin [PMID 26352163]; cisplatin [PMID 27392435]; copper(II) sulfate [PMID 18579281, 20599845]; dicrotophos [PMID 28302478]; fulvestrant [PMID 31601247]; hydralazine [PMID 17183730]; hydrogen peroxide [PMID 20044591]; mifepristone [PMID 17584828]; ozone [PMID 35430440]; sunitinib [PMID 31533062]; temozolomide [PMID 31758290]; valproic acid [PMID 17183730, 29154799].
RPL39 is in a complex with G3BP1.